nonylphenol
Tigriopus japonicus, Comparative Toxicogenomics Database, MeSH C025256

Nonylphenol results in decreased expression of mRNA:
- HSP70 (PMID 18722552)
